MNXR177087: RXN-8123.c

Reaction: 4-[N-gamma-L-glutamyl-gamma-L-glutamyl-)-p-(beta-aminoethyl)phenoxy-methyl]-2-(aminomethyl)furan + HTCA = Methanofuran + H2O
Not balanced or not checked.
Compounds:
- 4-[N-gamma-L-glutamyl-gamma-L-glutamyl-)-p-(beta-aminoethyl)phenoxy-methyl]-2-(aminomethyl)furan (MNXM486403; seedM:cpd24821), C24H32N4O8, charge 0, SMILES [NH3+]CC1=CC(COC2=CC=C(CCNC(=O)CC[C@H](NC(=O)CC[C@H]([NH3+])C(=O)[O-])C(=O)[O-])C=C2)=CO1
- HTCA (MNXM527195; seedM:cpd24816), C10H11O8, charge -3, SMILES O=C([O-])CCC(C(=O)[O-])C(CCC(=O)[O-])C(=O)O
- Methanofuran (MNXM726268; keggC:C21621), C24H31N4O8*, charge 0, SMILES [*]N[C@@H](CCC(=O)N[C@@H](CCC(=O)NCCC1=CC=C(OCC2=COC(CN)=C2)C=C1)C(=O)O)C(=O)O
- H2O (WATER; mnx:WATER), H2O, charge 0, SMILES [H]O[H]

The same reaction in each source database:
- ModelSEED rxn24634 (RXN-8123.c): HTCA + 4-[N-gamma-L-glutamyl-gamma-L-glutamyl-)-p-(beta-aminoethyl)phenoxy-methyl]-2-(aminomethyl)furan = H2O + Methanofurans
